MNXR118295: reaction in the MetaNetX namespace

Reaction: 4-methylcyclohex-1,5-diene-1-carbonyl-CoA + 2 ADP + Acceptor + 2 phosphate = a reduced two electron carrier + 2 ATP + 4-methylbenzoyl-CoA + 2 H2O
Not balanced or not checked.
Compounds:
- 4-methylcyclohex-1,5-diene-1-carbonyl-CoA (MNXM114597; metacycM:CPD-14810), C29H40N7O17P3S, charge -4, SMILES CC1C=CC(C(=O)SCCNC(=O)CCNC(=O)[C@H](O)C(C)(C)COP(=O)([O-])OP(=O)([O-])OC[C@H]2O[C@@H](N3C=NC4=C3N=CN=C4N)[C@H](O)[C@@H]2OP(=O)([O-])[O-])=CC1
- ADP (MNXM40333; chebi:456216), C10H12N5O10P2, charge -3, SMILES NC1=NC=NC2=C1N=CN2[C@@H]1O[C@H](COP(=O)([O-])OP(=O)([O-])[O-])[C@@H](O)[C@H]1O
- Acceptor (MNXM8975; keggC:C00028)
- phosphate (MNXM9; chebi:43474), HO4P, charge -2, SMILES [H]OP(=O)([O-])[O-]
- a reduced two electron carrier (MNXM36; metacycM:Donor-H2), H4*, charge 0, SMILES [H][*]([H])([H])[H]
- ATP (MNXM3; chebi:30616), C10H12N5O13P3, charge -4, SMILES NC1=NC=NC2=C1N=CN2[C@@H]1O[C@H](COP(=O)([O-])OP(=O)([O-])OP(=O)([O-])[O-])[C@@H](O)[C@H]1O
- 4-methylbenzoyl-CoA (MNXM726984; chebi:188478), C29H38N7O17P3S, charge -4, SMILES CC1=CC=C(C(=O)SCCNC(=O)CCNC(=O)[C@H](O)C(C)(C)COP(=O)([O-])OP(=O)([O-])OC[C@H]2O[C@@H](N3C=NC4=C3N=CN=C4N)[C@H](O)[C@@H]2OP(=O)([O-])[O-])C=C1
- H2O (WATER; mnx:WATER), H2O, charge 0, SMILES [H]O[H]
EC numbers: 1.3

The same reaction in each source database:
- MetaCyc RXN-13782: 4-methylbenzoyl-CoA + 2 ATP + 2 H2O + a reduced two electron carrier => 4-methylcyclohex-1,5-diene-1-carbonyl-CoA + 2 ADP + 2 phosphate + an oxidized electron carrier + 2 H+
- ModelSEED rxn45119: 2 H2O + 2 ATP + Donor-H2 + 4-methylbenzoyl-CoA = 2 ADP + 2 Phosphate + 2 H+ + Acceptor + 4-methylcyclohex-1,5-diene-1-carbonyl-CoA
